DZANK1 (chromosome 20 open reading frame 12)
Signalling relations curated in SPIKE. Organism: Homo sapiens.

- Interacts with: GFI1B (IP) [PMID 16713569]